MICU3: pathway-derived functional interactions
Reactome functional interaction network. Organism: Homo sapiens.

MICU3 is functionally linked, without direction, to [same complex, shared input] MCU, MCUB, MICU1, SMDT1.